Muscimol
Homo sapiens, Comparative Toxicogenomics Database, MeSH D009118

Interactions in context:
- Muscimol binds to and results in increased activity of [CHRNA5 protein co-treated with CHRNB1 protein] (PMID 8388298)
- 2,6-diisopropyl-4-(3-(3-methyl-3H-diazirin-3-yl)propyl)phenol promotes the reaction [Muscimol binds to [GABRA1 protein binds to GABRB3 protein binds to GABRG2 protein]] (PMID 22029276)
- Muscimol binds to [GABRA1 protein binds to GABRB3 protein binds to GABRG2 protein] (PMID 22029276)
- Propofol affects the reaction [Muscimol binds to [GABRA1 protein binds to GABRB3 protein binds to GABRG2 protein]] (PMID 22029276)
